raia1 (SBML model, repository ICB-DCM/solverstudy)

Organism: Homo sapiens

Compartments: cell (size 1) BTO:0001518, GO:0005623

Species
- CD274mRNA: initial 0; UniProt P20963 CD247; KEGG C00046; CHEBI:33699
- DecoyR: initial 0.34; UniProt Q14627 IL13RA2
- IL13: initial 0; fixed; GO:0005144; UniProt P35225 IL13
- IL13_DecoyR: initial 0; UniProt Q14627 IL13RA2; UniProt P35225 IL13
- IL13_Rec: initial 0; GO:0016516; UniProt P29597 TYK2; UniProt P24394 IL4R; UniProt P78552 IL13RA1; UniProt P35225 IL13
- JAK2: initial 2.8; UniProt O60674 JAK2
- Rec: initial 1.3; GO:0019973; UniProt P78552 IL13RA1; UniProt P24394 IL4R; UniProt P29597 TYK2; GO:0016516
- Rec_i: initial 113.194; UniProt P24394 IL4R; GO:0031623; UniProt P78552 IL13RA1; GO:0016516; UniProt P29597 TYK2
- SHP1: initial 91; UniProt P29350 PTPN6
- SOCS3: initial 0; UniProt O14543 SOCS3
- SOCS3mRNA: initial 0; UniProt O14543 SOCS3; KEGG C00046; CHEBI:33699
- STAT5: initial 165; UniProt P51692 STAT5B; UniProt P42229 STAT5A
- pJAK2: initial 0; KEGG C00562; UniProt O60674 JAK2
- pSTAT5: initial 0; KEGG C00562; UniProt P42229 STAT5A; UniProt P51692 STAT5B
- p_IL13_Rec: initial 0; GO:0016516; UniProt P29597 TYK2; KEGG C00562; UniProt P78552 IL13RA1; UniProt P24394 IL4R; UniProt P35225 IL13
- p_IL13_Rec_i: initial 0; GO:0031623; UniProt P78552 IL13RA1; UniProt P24394 IL4R; GO:0016516; UniProt P29597 TYK2; UniProt P35225 IL13

Reactions
1. reaction_1 (non-covalent binding): Rec => IL13_Rec
   essential activator: IL13
   rate = Kon_IL13Rec * IL13 * Rec * cell
2. reaction_10 (phosphorylation): STAT5 => pSTAT5
   modifier: pJAK2 (raises the rate)
   rate = STAT5_phosphorylation * STAT5 * pJAK2 * cell
3. reaction_11 (dephosphorylation): pSTAT5 => STAT5
   modifier: SHP1 (raises the rate)
   rate = pSTAT5_dephosphorylation * pSTAT5 * SHP1 * cell
4. reaction_12 (non-covalent binding): DecoyR => IL13_DecoyR
   modifier: IL13 (raises the rate)
   rate = DecoyR_binding * IL13 * DecoyR * cell
5. reaction_13 (transcription): (nothing) => SOCS3mRNA
   modifier: pSTAT5 (raises the rate)
   rate = pSTAT5 * SOCS3mRNA_production * cell
6. reaction_14 (conformational transition): (nothing) => SOCS3
   modifier: SOCS3mRNA (raises the rate)
   rate = SOCS3mRNA * SOCS3_translation / (SOCS3_accumulation + SOCS3mRNA) * cell
7. reaction_15 (degradation): SOCS3 => (nothing)
   rate = SOCS3_degradation * SOCS3 * cell
8. reaction_16 (transcription): (nothing) => CD274mRNA
   modifier: pSTAT5 (raises the rate)
   rate = pSTAT5 * CD274mRNA_production * cell
9. reaction_2 (transport): Rec => Rec_i
   rate = Rec_intern * Rec * cell
10. reaction_3 (transport): Rec_i => Rec
   rate = Rec_recycle * Rec_i * cell
11. reaction_4 (phosphorylation): IL13_Rec => p_IL13_Rec
   modifier: pJAK2 (raises the rate)
   rate = Rec_phosphorylation * IL13_Rec * pJAK2 * cell
12. reaction_5 (phosphorylation): JAK2 => pJAK2
   modifiers: SOCS3 (lowers the rate), IL13_Rec (raises the rate)
   rate = JAK2_phosphorylation * IL13_Rec * JAK2 / (1 + JAK2_p_inhibition * SOCS3) * cell
13. reaction_6 (phosphorylation): JAK2 => pJAK2
   modifiers: SOCS3 (lowers the rate), p_IL13_Rec (raises the rate)
   rate = JAK2_phosphorylation * p_IL13_Rec * JAK2 / (1 + JAK2_p_inhibition * SOCS3) * cell
14. reaction_7 (transport): p_IL13_Rec => p_IL13_Rec_i
   rate = pRec_intern * p_IL13_Rec * cell
15. reaction_8 (degradation): p_IL13_Rec_i => (nothing)
   rate = pRec_degradation * p_IL13_Rec_i * cell
16. reaction_9 (dephosphorylation): pJAK2 => JAK2
   modifier: SHP1 (raises the rate)
   rate = pJAK2_dephosphorylation * pJAK2 * SHP1 * cell

Rules and equations
- IL13 = 2.265 * IL13stimulation

Parameters
CD274mRNA_production = 8.21752e-05; DecoyR_binding = 0.000124391; IL13stimulation = 1 ng per ml; JAK2_p_inhibition = 0.0168268; JAK2_phosphorylation = 0.157057; Kon_IL13Rec = 0.00341992; Rec_intern = 0.103346; Rec_phosphorylation = 999.631; Rec_recycle = 0.00135598; SOCS3_accumulation = 3.70803; SOCS3_degradation = 0.0429186; SOCS3_translation = 11.9086
SOCS3mRNA_production = 0.00215826; STAT5_phosphorylation = 0.0382596; pJAK2_dephosphorylation = 0.000621906; pRec_degradation = 0.172928; pRec_intern = 0.15254; pSTAT5_dephosphorylation = 0.000343392